MNXR105632: Y+LAT2 Utilized transport

Reaction: L-alanine (MNXM1105732) [side 1] + Na(+) (MNXM27) [side 1] + L-phenylalanine (MNXM741664) [side 2] = L-alanine (MNXM1105732) [side 2] + Na(+) (MNXM27) [side 2] + L-phenylalanine (MNXM741664) [side 1]
Mass and charge balanced. Transport between compartments.
Compounds:
- L-alanine (MNXM1105732; chebi:57972), C3H7NO2, charge 0, SMILES C[C@H]([NH3+])C(=O)[O-]
- Na(+) (MNXM27; chebi:29101), Na, charge 1, SMILES [Na+]
- L-phenylalanine (MNXM741664; chebi:58095), C9H11NO2, charge 0, SMILES [NH3+][C@@H](CC1=CC=CC=C1)C(=O)[O-]

The same reaction in each source database:
- BiGG r1692 (Y+LAT2 Utilized transport): L-Alanine [cytosol] + Sodium [cytosol] + L-Phenylalanine [extracellular] = L-Phenylalanine [cytosol] + L-Alanine [extracellular] + Sodium [extracellular]
- VMH r1692: Sodium [extracellular] + L-alanine [extracellular] + L-phenylalanine [cytosol] => Sodium [cytosol] + L-alanine [cytosol] + L-phenylalanine [extracellular]
